A compound

Properties:
* Formula: C4H10O2S2
* Exact mass: 154.0122
* Mol weight: 154.26

Reactions:
* Thiosulfate + this compound + H+ <=> Sulfite + Hydrogen sulfide + 4,5-cis-Dihydroxy-1,2-dithiacyclohexane (R05072, EC 2.8.1.5)

Name of this compound: Dithioerythritol
KEGG compound C00950
Also called: erythro-1,4-Dimercapto-2,3-butanediol; DTE

Cross-references:
* CAS: 6892-68-8
* PubChem: 4201
* ChEBI: 17456
* PDB-CCD: DTU[PDBj]
* NIKKAJI: J136.609B
